homocastasterone
Rattus norvegicus, Comparative Toxicogenomics Database, MeSH C070164

Homocastasterone analog results in increased expression of mRNA:
- Hk1, Nr1h2, Nr1h3 (PMID 28822685)

Homocastasterone analog results in decreased expression of protein:
- Tnf (PMID 28822685)

Interactions in context:
- [homocastasterone analog co-treated with Streptozocin] results in increased expression of HK1 mRNA (PMID 28822685)
- [homocastasterone analog co-treated with Streptozocin] results in increased expression of NR1H2 mRNA (PMID 28822685)
- homocastasterone analog inhibits the reaction [Streptozocin results in decreased expression of NR1H2 protein] (PMID 28822685)
- [homocastasterone analog co-treated with Streptozocin] results in increased expression of NR1H3 mRNA (PMID 28822685)
- [homocastasterone analog co-treated with Streptozocin] results in increased expression of NR1H3 protein (PMID 28822685)

Effects on cell and tissue processes:
- homocastasterone analog inhibits the reaction [Streptozocin results in increased cholesterol biosynthetic process], in Serum (PMID 28822685)
- homocastasterone analog results in decreased cholesterol biosynthetic process, in Serum (PMID 28822685)
- homocastasterone analog inhibits the reaction [Streptozocin results in increased triglyceride biosynthetic process], in Serum (PMID 28822685)
- homocastasterone analog results in decreased triglyceride biosynthetic process, in Serum (PMID 28822685)
